# SEP15-UGGT1 complex

Organism: Rattus norvegicus
Source: CORUM
Cell line: prostate
Purification: comigration in non denaturing gel electropho; chromatography technologies; coimmunoprecipitation
Reference: PMID 11278576

The identical complex has been isolated from mouse liver.

Subunits (2):
- Selenof (selenoprotein F): 15 kDa selenoprotein
- Uggt1 (UDP-glucose glycoprotein glucosyltransferase 1): UDP-glucose:glycoprotein glucosyltransferase 1

Functions: endoplasmic reticulum quality control compartment; cellular response to misfolded protein
